The Clostridium perfringens Beta-2 Toxin (Beta-2) Family (TC 1.C.69)

Transporter Classification Database family. Class 1: Channels/Pores; subclass 1.C: Pore-Forming Toxins (Proteins and Peptides).

Clostridium perfringens beta-2 toxin (265 aas) forms pores in animal cells. The pore is fairly non-specific: K+, Ca2+, Na+ and Cl- fluxes were measured following treatment of HL60 cells with the toxin (Nagahama et al., 2003). The toxin forms oligomeric complexes of about 191 and 228 kDa in lipid rafts.

A 120 residue region of the ε-toxin of Clostridium perfringens (TC #1.C.5.1.1) shows significant sequence similarity to the pesticidal crystal protein Cry15Aa (insecticidal δ-endotoxin CryXVA(a)), and the first 77 residues of the epsilon toxin show sequence similarity with the first 82 residues of the beta-2 toxin of C. perfringens (TC #1.C.69). Cry15Aa is not demonstrably homologous to members of the channel-forming δ-endotoxin insecticidal crystal protein (ICP) family (TC #1.C.2).

The reactions catalyzed by beta toxin are:

ions (in) ions (out)